Kif3c (MGI:MGI:107979)
GO-CAM causal activity model. Organism: Mus musculus.

Annotated activities:
- Kif3c has protein binding; input Fmr1; occurs in brain [physical interaction: PMID 17881655]
Other statements:
- Kif3c (located in microtubule cytoskeleton) [sequence orthology: PMID 17881655]
- Kif3c (located in neuronal cell body) [sequence orthology: PMID 17881655]
- Kif3c (located in neuronal ribonucleoprotein granule) [sequence orthology: PMID 17881655]